2α,7β-dihydroxylation of taxusin

Organisms with evidence: Taxus cuspidata
Source: PlantCyc 17.0

Identifier: PWY-7065
Pathway class: Diterpenoid Biosynthesis
Linked pathways: taxusin -> paclitaxel biosynthesis
Expected taxonomic range: Pinidae
References: PMID 15217605, 15178487, 11741476, 15157877

Summary:
Taxusin (taxa-4(20),11(12)-dien-5α,9α,10β,13α-tetraol tetraacetate) is a taxoid that has been found in the heartwood of Yew (Taxus baccata L.) but is believed to be a dead-end metabolite which is not involved in taxol biosynthesis. Nevertheless, it has been employed as surrogate substrate because of the unavailability of the metabolic intermediates downstream the taxol biosynthetic route. This approach of applying a presumed structural analog of the natural, but still unidentified substrate(s) and using it for the functional screening of Cytochrome P450 clones has been employed by the group of Rodney Croteau (Washington State University, Pullman, USA) resulting in the discovery of 2 new Cytochrome P450-dependent oxygenases which hydroxylate the 2-position of the B-ring and the 7-position of the C-ring [PMID 15217605]. Although the natural substrates for the 2α- and 7β-hydroxylases are still unknown the very specific ring position hydroxylations will contribute to the establishment of the hydroxylation sequence of the taxane core and to identify the natural substrates midway of the extended taxol biosynthesis. Applied together, both Cytochrome P450 oxygenases carry out a sequential hydroxylation on taxusin yielding 2α7β-dihydroxyltaxusin. That is of metabolic importance as those hydroxylations mirroring the 2α- and 7β-hydroxylations in the fully functionalized taxol molecule [PMID 15178487] [PMID 15157877]. Although the 7β-hydroxylation is not considered of importance for the antimitotic activity of the taxoids this group is highly reactive and has been used in the development of 'second generation' taxoid drugs [PMID 11741476]. On the other hand the 2α-hydroxyl of the B-ring attached to a benzoyl moiety is thought to be essential for the binding to tubulin and subsequent inhibition of cell proliferation [PMID 15178487].

Reactions in order:
1. taxusin + a reduced [NADPH-hemoprotein reductase] + dioxygen => 2α-hydroxytaxusin + an oxidized [NADPH-hemoprotein reductase] + H2O (EC 1.14.14.183; RXN-13486)
   enzyme: taxoid 2α-hydroxylase [Taxus cuspidata], gene not recorded; evidence: PMID 15178487. Note: An EST library of Taxus cuspidate was screened for Cytochrome P450-mediated oxygenases. A cDNA clone was identified and expressed in yeast. The recombinant microsomal fraction was shown to be able to efficiently convert (+)-taxusin into 2α-hydroxytaxusin. In addition, the taxoid 2α-hydroxylase accepted 7β-dyroxytaxusin as substrate and further metabolized it to 2α, 7β-dihydroxytaxusin although with a lower conversion rate (30%).
2. 2α-hydroxytaxusin + a reduced [NADPH-hemoprotein reductase] + dioxygen => 2α, 7β-dihydroxytaxusin + an oxidized [NADPH-hemoprotein reductase] + H2O (EC 1.14.14.182; RXN-13488)
   enzyme: taxoid 7β-hydroxylase [Taxus cuspidata], gene not recorded; evidence: PMID 15157877. Note: A cDNA was obtained after screening Cytochrome P450 clones using taxusin as a surrogate substrate. The identified cDNA was expressed in insect cells and the recombinant microsomes confirmed to catalyze the formation of 7β-hydroxytaxusin from (+)-taxusin as well as the conversion of 2α-hydroxytaxusin into 2α, 7β-taxusin although at a lower conversion rate (5%). The 7β-hydroxylase was rather selective and regiospecific and did not accept other simple toxoids as substrates indicating that the real substrate for the7β-hydroxylase in the taxol pathway must be a more fuctionalized, i.e. polyoxygenated and acylated taxoid.
3. taxusin + dioxygen + a reduced [NADPH-hemoprotein reductase] => 7β-hydroxytaxusin + an oxidized [NADPH-hemoprotein reductase] + H2O (EC 1.14.14.182; RXN-12885)
   enzyme: taxoid 7β-hydroxylase [Taxus cuspidata], gene not recorded; evidence: PMID 15157877. Note: A cDNA was obtained after screening Cytochrome P450 clones using taxusin as a surrogate substrate. The identified cDNA was expressed in insect cells and the recombinant microsomes confirmed to catalyze the formation of 7β-hydroxytaxusin from (+)-taxusin as well as the conversion of 2α-hydroxytaxusin into 2α, 7β-taxusin although at a lower conversion rate (5%). The 7β-hydroxylase was rather selective and regiospecific and did not accept other simple toxoids as substrates indicating that the real substrate for the7β-hydroxylase in the taxol pathway must be a more fuctionalized, i.e. polyoxygenated and acylated taxoid.
4. 7β-hydroxytaxusin + a reduced [NADPH-hemoprotein reductase] + dioxygen => 2α, 7β-dihydroxytaxusin + an oxidized [NADPH-hemoprotein reductase] + H2O (EC 1.14.14.183; RXN-13487)
   enzyme: taxoid 2α-hydroxylase [Taxus cuspidata], gene not recorded; evidence: PMID 15178487. Note: An EST library of Taxus cuspidate was screened for Cytochrome P450-mediated oxygenases. A cDNA clone was identified and expressed in yeast. The recombinant microsomal fraction was shown to be able to efficiently convert (+)-taxusin into 2α-hydroxytaxusin. In addition, the taxoid 2α-hydroxylase accepted 7β-dyroxytaxusin as substrate and further metabolized it to 2α, 7β-dihydroxytaxusin although with a lower conversion rate (30%).
